Synpo2l (MGI:MGI:1916010)
GO-CAM causal activity model. Organism: Mus musculus.

Annotated activities:
- Synpo2l has protein binding; input Actn2 [physical interaction: PMID 20215401]
Other statements:
- Synpo2l (located in Z disc (part of cardiac muscle cell)) [direct assay: PMID 20215401]
- Synpo2l (located in nucleus (part of cardiac muscle cell)) [direct assay: PMID 20215401]